A human disease entry

Genes
* (CFC1) BRAF (B-Raf proto-oncogene, serine/threonine kinase)
* (CFC2) KRAS (KRAS proto-oncogene, GTPase)
* (CFC3) MAP2K1 (mitogen-activated protein kinase kinase 1)
* (CFC4) MAP2K2 (mitogen-activated protein kinase kinase 2)

Pathways
* MAPK signaling pathway (hsa04010)

Networks
* MAPK signaling (nt06526)

The disease described above: Cardiofaciocutaneous syndrome
KEGG disease H01745
Category: Congenital malformation

Cardio-facio-cutaneous (CFC) syndrome is a congenital disorder characterized by short stature, a characteristic face, cardiac defects, developmental delay and mental retardation. Affected individuals present with ectodermal abnormalities such as sparse, friable hair, hyperkeratotic skin lesions and a generalized ichthyosis-like condition. Typical facial characteristics include high forehead, down-slanting palpebral fissures, a depressed nasal bridge, and posteriorly angulated ears. CFC can be caused by mutations in BRAF, KRAS, MEK1, and MEK2, encoding components of the RAS-MAPK pathway.

Parent group
* Noonan syndrome and related disorders

Classification
* Human diseases in ICD-11 classification > 20 Developmental anomalies > Multiple developmental anomalies or syndromes > LD2F  Syndromes with multiple structural anomalies, without predominant body system involvement
* Pathway-based classification of diseases > Signal transduction > nt06526  MAPK signaling

Cross-references
* ICD-11: LD2F.1Y
* ICD-10: Q87.8
* MeSH: C535579
* OMIM: 115150 615278 615279 615280

References
* Niihori T et al. Germline KRAS and BRAF mutations in cardio-facio-cutaneous syndrome. Nat Genet 38:294-6 (2006) doi:10.1038/ng1749
* Schulz AL et al. Mutation and phenotypic spectrum in patients with cardio-facio-cutaneous and Costello syndrome. Clin Genet 73:62-70 (2008) doi:10.1111/j.1399-0004.2007.00931.x
